(3S)-hydroxytetradecanoyl-CoA + H2O = (3S)-hydroxytetradecanoate + CoA + H(+)
Rhea reaction RHEA:54976

Participants:
- (3S)-hydroxytetradecanoyl-CoA [(S)-3-hydroxytetradecanoyl-CoA(4−)]: CHEBI:62614; formula C35H58N7O18P3S, charge -4; SMILES CCCCCCCCCCC[C@H](O)CC(=O)SCCNC(=O)CCNC(=O)[C@H](O)C(C)(C)COP(=O)([O-])OP(=O)([O-])OC[C@H]1O[C@@H](n2cnc3c(N)ncnc32)[C@H](O)[C@@H]1OP(=O)([O-])[O-]
- H2O [water]: CHEBI:15377; formula H2O, charge 0; SMILES O
- (3S)-hydroxytetradecanoate [(S)-3-hydroxytetradecanoate]: CHEBI:138437; formula C14H27O3, charge -1; SMILES CCCCCCCCCCC[C@H](O)CC(=O)[O-]
- CoA [coenzyme A(4−)]: CHEBI:57287; formula C21H32N7O16P3S, charge -4; SMILES CC(C)(COP(=O)([O-])OP(=O)([O-])OC[C@H]1O[C@@H](n2cnc3c(N)ncnc32)[C@H](O)[C@@H]1OP(=O)([O-])[O-])[C@@H](O)C(=O)NCCC(=O)NCCS
- H(+) [hydron]: CHEBI:15378; formula H, charge 1; SMILES [H+]
Reaction SMILES (left to right): CCCCCCCCCCC[C@H](O)CC(=O)SCCNC(=O)CCNC(=O)[C@H](O)C(C)(C)COP(=O)([O-])OP(=O)([O-])OC[C@H]1O[C@@H](N2C=NC3=C2N=CN=C3N)[C@H](O)[C@@H]1OP(=O)([O-])[O-].[H]O[H]>>CCCCCCCCCCC[C@H](O)CC(=O)[O-].CC(C)(COP(=O)([O-])OP(=O)([O-])OC[C@H]1O[C@@H](N2C=NC3=C2N=CN=C3N)[C@H](O)[C@@H]1OP(=O)([O-])[O-])[C@@H](O)C(=O)NCCC(=O)NCCS.[H+]
Status: approved, chemically balanced.
Gene Ontology function: GO:0052816 long-chain fatty acyl-CoA hydrolase activity
Specific form of: a long-chain fatty acyl-CoA + H2O = a long-chain fatty acid + CoA + H(+) (RHEA:67680)

Enzymes curated in Swiss-Prot (1 proteins, 1 organisms):
- Escherichia coli (strain K12): fadM, Long-chain acyl-CoA thioesterase FadM (P77712; physiological direction left-to-right; experimental; PMID:18576672)

Literature: PMID:18576672
